ORC1 (origin recognition complex, subunit 1)
Signalling relations curated in SPIKE. Organism: Homo sapiens.

Member of: ORC:origin (complex); ORC (complex)
Interacts with: MCM7 (IP) [PMID 16189514]; MCM2 (IP) [PMID 16189514]; CCNA2 (Y2H) [PMID 17145710]; ABL1 [PMID 17474147]; HAUS1 (IP) [PMID 15232106, 16189514]; RPS27A (Y2H) [PMID 17145710]; CDC6 (Y2H) [PMID 15232106, 17145710]; CDC5L (IP) [PMID 16189514]; ORC3 (Y2H) [PMID 17145710]; FYN [PMID 17474147]; KAT7 (IP) [PMID 16189514]; ORC4 (IP) [PMID 16189514]; ORC2 (IP) [PMID 16189514]; ORC5 (Y2H) [PMID 17145710]; CDT1 [PMID 15232106]; MCM5 (IP) [PMID 16189514]; CCNA1 (Y2H) [PMID 17145710]; TERF2 [PMID 16799465]; SKP2 (IP) [PMID 16189514]; CDK2 (Y2H) [PMID 17145710]